A biosynthetic gene cluster
Organism: Oryza sativa Japonica Group (NCBI taxon 39947)
Biosynthetic class: other
Locus: AP014966.1, positions 12067616-12262361
Annotation: completeness unknown, quality questionable.

Genes, in cluster order
- Os10g0377800 (OSNPB_100377800_rename2, BAT10608.1)
- Os10g0377800 (OSNPB_100377800_rename1, BAT10607.1)
- Os10g0377800 (OSNPB_100377800, BAT10606.1)
- Os10g0378000 (OSNPB_100378000, BAT10609.1). predicted role: biosynthetic, additional; domains p450
- Os10g0378100 (OSNPB_100378100, BAT10610.1). predicted role: biosynthetic, additional; domains p450
- Os10g0378300 (OSNPB_100378300, BAT10611.1)
- Os10g0378300 (OSNPB_100378300_rename1, BAT10612.1)
- Os10g0378400 (OSNPB_100378400, BAT10613.1)
- Os10g0378450 (OSNPB_100378450, BAT10614.1)
- Os10g0378800 (OSNPB_100378800, BAT10615.1)
- Os10g0378900 (OSNPB_100378900, BAT10616.1)
- Os10g0379100 (OSNPB_100379100, BAT10617.1). predicted role: biosynthetic, additional; domain order Condensation_LCL
- Os10g0379233 (OSNPB_100379233, BAT10618.1)
- Os10g0379366 (OSNPB_100379366, BAT10619.1)
- Os10g0379610 (OSNPB_100379610, BAT10620.1)
- Os10g0379854 (OSNPB_100379854, BAT10621.1)
- Os10g0380100 (OSNPB_100380100, BAT10622.1). predicted role: biosynthetic, additional; domains Transferase
- Os10g0380300 (OSNPB_100380300, BAT10623.1)
- Os10g0381200 (OSNPB_100381200, BAT10624.1)
- Os10g0380800 (OSNPB_100380800, BAT10625.1). predicted role: biosynthetic, additional; domain order Beta_elim_lyase

References: doi:10.1016/j.scib.2021.03.015

This cluster makes N-Cinnamoyltyramine, N-p-Coumaroyltyramine, N-Caffeoyltyramine, N-Feruloyltyramine (MIBiG BGC0002406).

Compounds
- N-Cinnamoyltyramine: C17H17NO2, 267.1259 Da; SMILES O=C(NCCC1=CC=C(O)C=C1)/C=C/C2=CC=CC=C2; structure evidence: Mass spectrometry [doi:10.1016/j.scib.2021.03.015]
- N-p-Coumaroyltyramine: C17H17NO3, 283.1208 Da; SMILES O=C(/C=C/C1=CC=C(O)C=C1)NCCC2=CC=C(O)C=C2; structure evidence: Mass spectrometry [doi:10.1016/j.scib.2021.03.015]
- N-Caffeoyltyramine: C17H17NO4, 299.1158 Da; SMILES C1=CC(=CC=C1CCNC(=O)/C=C/C2=CC(=C(C=C2)O)O)O; structure evidence: Mass spectrometry [doi:10.1016/j.scib.2021.03.015]
- N-Feruloyltyramine: C18H19NO4, 313.1314 Da; SMILES COC1=C(C=CC(=C1)/C=C/C(=O)NCCC2=CC=C(C=C2)O)O; structure evidence: Mass spectrometry [doi:10.1016/j.scib.2021.03.015]